# rapG to phrG operon

Organism: Bacillus subtilis 168
Source: SubtiWiki

Genes in order:
1. rapG (BSU_40300): response regulator aspartate phosphatase
2. phrG (BSU_40310): phosphatase (RapG) regulator

Repressed by: ccpA, rghR, sinR
Sigma factor: sigA, sigH
